Pathway figure: Small molecule compounds pharmacologically reactivating of p53 function
Paper: p53 mutations in colorectal cancer- molecular pathogenesis and pharmacological reactivation. Xiao-Lan Li, et al. World J Gastroenterol. 2015 Jan 7;21(1):84-93. PMC4284363, F3
Candidate Homo sapiens genes, from OCR of the figure and alias matching: TP73, TP53, MDM2, PRIMA1

Caption: Small molecule compounds pharmacologically reactivating of p53 function. MI43 and Nutlin-3 bound to MDM2 blocking MDM2-p53 interaction. RITA bound to p53 interfering MDM2-p53 interaction. α-Lipoic acid increased p53 protein stability and its apoptotic effect. Quinacrine induced the autophagy-associated cell death in a p53-dependent manner. NSC17632 activated p53-like activatity dependent on p73. PRIMA-1/PRIMA-1MET restored mutant p53 to exert apoptotic effect. Maslinic acid and Epicatechin gallate as plant extraction modulated the expression of p53 and its target genes in p53-dependent apoptotic and cell cycle arrest pathway.
